Organism: Homo sapiens
Source: PhosphoSitePlus regulatory sites

Modified sites with a known effect (2):
- T176 phosphorylation: ENKNLTGtARYASIN | domain Pkinase | function: enzymatic activity, induced | PMID 31096047
- T347 phosphorylation: VAPPTPLtPTSHTAN | function: enzymatic activity, induced | PMID 28545154

Protein: CSNK1D (casein kinase 1 delta)
Protein type: EC 2.7.11.1; EC 2.7.11.26; KINASE; Kinase, protein; Protein kinase, CK1; Protein kinase, Ser/Thr (non-receptor)
UniProt: P48730
